Candidate Homo sapiens genes, from OCR of the figure and alias matching: SAE1, DDIT3, TF

Caption: SUMOylation regulates gene expression during Acute Myeloid Leukemia (AML) response to chemo- and differentiation therapies. Upper panel: In chemosensitive AML cells, chemotherapeutic drugs, in particular anthracyclines, induce the production of ROS through the activation of NADPH oxidases. This leads to the inactivation of SUMO E1 and E2 enzymes via the formation of a disulfide bond between their catalytic cysteines. This results in the deSUMOylation of cellular proteins (in priority those bound to chromatin) and participates in the regulation of specific genes such as DDIT3 and entry of cells into apoptosis. Lower panel: in non-promyelocytic AMLs, SUMO participates in silencing of all-trans-retinoic acid (ATRA) target genes. Inhibition of SUMOylation favors ATRA-induced activation of specific genes and leads to cell differentiation, arrest of proliferation, and apoptosis.
Paper: The SUMO Pathway in Hematomalignancies and Their Response to Therapies. Mathias Boulanger, et al. Int J Mol Sci. 2019 Aug;20(16):3895. PMC6721055, F3
Pathway figure: SUMOylation regulates gene expression during Acute Myeloid Leukemia (AML) response to chemo- and differentiation therapies
